Class: ion channel

Ligands:
- Endogenous: Ca2+ (inhibitor, non-selective; human; blocked by raising external Ca2+)
- Approved drug: flufenamic acid (inhibitor, non-selective; human)
- carbenoxolone (inhibitor, non-selective; human)
- octanol (inhibitor, non-selective; human)

Target: Cx37
Family: Connexins and Pannexins
Genes: human GJA4; mouse Gja4; rat Gja4